Inhibition of mitochondrial DNA polymerase gamma (Pol gamma)
Key event 1481, AOP-Wiki

Level of organisation: Molecular
Downstream events: Depletion, mtDNA

Part of:
- Inhibition of mitochondrial DNA polymerase gamma leading to kidney toxicity (AOP 256, as molecular initiating event)